Nfkbia (MGI:MGI:104741)
GO-CAM causal activity model. Organism: Mus musculus.

Annotated activities:
- Nfkbia has NF-kappaB binding [sequence orthology: GO_REF:0000008]
- Nfkbia acts causally upstream of or within regulation of gene expression (input Klrb1c) [mutant phenotype: PMID 21737317]
- Nfkbia acts causally upstream of or within cellular response to biotic stimulus [direct assay: PMID 23262141]
- Nfkbia acts causally upstream of or within regulation of cell population proliferation [direct assay: PMID 11799106]
- Nfkbia acts causally upstream of or within response to muscle stretch (occurs in diaphragm) [direct assay: PMID 20442316]
- Nfkbia acts causally upstream of or within response to exogenous dsRNA (occurs in macrophage) [direct assay: PMID 12872135]
- Nfkbia acts causally upstream of or within negative regulation of myeloid cell differentiation (occurs in bone marrow) [mutant phenotype: PMID 15845452]
- Nfkbia acts causally upstream of or within nucleotide-binding oligomerization domain containing 1 signaling pathway (occurs in macrophage) [direct assay: PMID 18261938]
- Nfkbia acts causally upstream of or within cellular response to tumor necrosis factor [direct assay: PMID 24349514]
- Nfkbia acts causally upstream of or within negative regulation of Notch signaling pathway [mutant phenotype: PMID 15845452]
- Nfkbia acts causally upstream of or within lipopolysaccharide-mediated signaling pathway (occurs in macrophage) [direct assay: PMID 18261938]
- Nfkbia acts causally upstream of or within nucleotide-binding oligomerization domain containing 2 signaling pathway (occurs in macrophage) [direct assay: PMID 18261938]
- Nfkbia acts causally upstream of or within toll-like receptor 4 signaling pathway (occurs in macrophage) [direct assay: PMID 18261938]
- Nfkbia acts causally upstream of or within obsolete cellular response to organic cyclic compound [sequence orthology: PMID 19414010]
- Nfkbia acts causally upstream of or within positive regulation of DNA-templated transcription [mutant phenotype: PMID 18505784]
- Nfkbia acts causally upstream of or within response to lipopolysaccharide (occurs in macrophage) [direct assay: PMID 12872135]
- Nfkbia acts causally upstream of or within negative regulation of transcription by RNA polymerase II [sequence orthology: GO_REF:0000008]
- Nfkbia acts causally upstream of or within response to muramyl dipeptide (occurs in macrophage) [direct assay: PMID 15692051]
- Nfkbia acts causally upstream of or within protein import into nucleus [direct assay: PMID 11799106]
- Nfkbia acts causally upstream of or within cellular response to cytokine stimulus [sequence orthology: PMID 19414010]
- Nfkbia has protein binding; input Trp53 [physical interaction: PMID 11799106]
- Nfkbia has protein binding; input Ube2i [physical interaction: PMID 9223278]
Other statements:
- Nfkbia (located in cytoplasm (part of T cell)) [direct assay: PMID 21874024]
- Nfkbia (located in cytoplasm) [direct assay: PMID 11799106]
- Nfkbia (located in cytosol) [sequence orthology: PMID 19414010]
- Nfkbia (located in nucleus) [direct assay: PMID 11799106]